Regulator: HOOK1
Type: protein
Organism: Homo sapiens
Identifier: Q9UJC3
Protein name: Protein Hook homolog 1

Targets:
- HOOK1 down-regulates Epithelial-mesenchymal_transition (phenotype) (indirect). PMID 25331952
- HOOK1 down-regulates the activity of PTPN11 by binding. PMID 25331952